Pathway figure: Biosynthesis and role of 7A,25-OHC in cDC localization within secondary lymphoid organs
Paper: Beyond CCR7: dendritic cell migration in type 2 inflammation. Audrey Meloun, et al. Front Immunol. 2025;16(NA). PMC11906670, F4
Automatic matches of the figure's words to Homo sapiens gene names (unchecked): CH25H, CYP7B1, CXCL13, CXCR5, CCR7, CCL21, CCL19, CD4

Caption: Biosynthesis and role of 7α,25-OHC in cDC localization within secondary lymphoid organs. 7α,25-OHC, an oxysterol derived from cholesterol, is crucial for the precise positioning of immune cells within secondary lymphoid tissues, such as LNs and the spleen, by acting as a ligand for the G-protein-coupled receptor EBI2 (GPR183). 7α,25-OHC biosynthesis involves two steps: cholesterol is first converted to 25-OHC by CH25H, and then 25-OHC is hydroxylated at the 7α-position by the cytochrome P450 enzyme CYP7B1 to form 7α,25-OHC. In LNs and the spleen, 7α,25-OHC is primarily produced at the borders of B cell follicles. By binding to EBI2, 7α,25-OHC directs the migration of immune cells, including B cells, T cells, and cDC2s, to perifollicular regions surrounding B cell follicles. This positioning is regulated by counteracting the chemotactic signals of two other receptor-ligand systems: CCR7-CCL19/CCL21 and CXCR5-CXCL13. CCL19 and CCL21, the ligands for CCR7, are produced in T cell areas and guides CCR7-expressing cells to these zones, while CXCL13, the ligand for CXCR5, is produced within B cell follicles and attracts CXCR5-expressing cells into the follicles. Thus, the localization of cells to T cell areas, B cell follicles, or perifollicular regions, including the T-B boundary and interfollicular locations, depends on the coordinated actions of EBI2-, CCR7-, and CXCR5-dependent signaling pathways. Migratory cDCs, particularly cDC2s, can express all three receptors—CCR7, CXCR5, and EBI2—but their expression levels vary depending on their activation state. During type 2 inflammation, low CCR7 expression combined with upregulation of CXCR5 and EBI2 facilitates the guidance of cDC2s and CD4+ T cells to the T-B cell boundary and peri- and inter-follicular regions in response to the ligands for these receptors. Such localization is essential for initiating Th2 and Tfh cell responses. Thus, the coordinated actions of EBI2-, CCR7-, and CXCR5-dependent signaling pathways are crucial for the effective localization and function of cDCs and cognate T cells during the initiation of type 2 immunity. Figure created with Biorender
